CDP-paratose biosynthesis (MetaCyc pathway)

3 reactions in ModelSEED biochemistry, ordered through shared intermediates.

1. NADPH + H+ + CDP-4-dehydro-3,6-dideoxy-D-glucose <=> NADP + CDPparatose
  R04265, rxn02974; EC 1.-.-.-, 1.1.1.342; dG'0 -2.1 +/- 0.6 kcal/mol (eQuilibrator)
2. NADH + H+ + CDP-4-dehydro-3,6-dideoxy-D-glucose <=> NAD + CDPparatose
  RXN-9159.c.metaexp.NAD_NADH, rxn37408; dG'0 -2.1 +/- 0.6 kcal/mol (eQuilibrator)
3. H+ + CDP-4-dehydro-3,6-dideoxy-D-glucose + NADH-P-OR-NOP <=> CDPparatose + NAD-P-OR-NOP
  RXN-9159.c, rxn25403

Classes: CDP-sugar Biosynthesis; Sugar Nucleotide Biosynthesis; Sugar Biosynthesis; Carbohydrate Biosynthesis

Contained in: CDP-tyvelose biosynthesis; superpathway of CDP-glucose-derived O-antigen building blocks biosynthesis